Pathway figure: Glucagon signaling pathway in the Japanese flounder
Paper: Glucagon Promotes Gluconeogenesis through the GCGR/PKA/CREB/PGC-1α Pathway in Hepatocytes of the Japanese Flounder Paralichthys olivaceus. Mengxi Yang, et al. Cells. 2023 Apr;12(7). PMC10093564, F9
Automatic matches of the figure's words to Homo sapiens gene names (unchecked): CAMP

Caption: Glucagon signaling pathway in the Japanese flounder. Gs, guanine nucleotide-binding protein Gs; GDP, guanine dinucleotide phosphate; GTP, guanine trinucleotide phosphate; ADCY, adenylate cyclase; ATP, adenosine triphosphate; cAMP, cyclic adenosine monophosphate; PKA, protein kinase A; CREB, cAMP response element-binding protein; PGC-1α, peroxisome proliferator-activated receptor-γ coactivator 1-α; PCK1, phosphoenolpyruvate carboxykinase 1; G6PC, glucose-6-phosphatase.
